# HTH-type transcriptional regulator MalT (malT, b3418, UniProt P06993)

Organism: Escherichia coli K-12 MG1655
General function: transcription, DNA-templated
Specific function: Positively regulates the transcription of the maltose regulon whose gene products are responsible for uptake and catabolism of malto-oligosaccharides. Binds and recognizes a DNA motif (called the malT box): 5'-GGA[TG]GA-3'.

## Gene Ontology
Function: ATP binding; carbohydrate metabolic process; DNA binding; identical protein binding; positive regulation of carbohydrate metabolic process; positive regulation of transcription, DNA-templated; sequence-specific DNA binding transcription factor activity; transcription, DNA-templated; trisaccharide binding